YWHAE
Type: protein
Organism: Homo sapiens
Identifier: P62258
Protein name: 14-3-3 protein epsilon

Targets:
- YWHAE stabilizes GRIN2C by binding. PMID 19477150
- YWHAE up-regulates the activity of NDEL1 by binding. PMID 17202468
- YWHAE up-regulates the activity of TBP by binding. PMID 10449590
- YWHAE down-regulates CDKN1B by binding. PMID 12042314
- YWHAE down-regulates the activity of NEFL by binding. PMID 23230147